Human-GEM: Sulfur metabolism
Organism: Homo sapiens
13 reactions and 25 genes.

- 3-sulfinoalanine + AKG + H+ => 3-sulfinylpyruvic acid + glutamate in the cytosol. 3-sulfino-L-alanine:2-oxoglutarate aminotransferase (EC 2.6.1.1), encoded by GOT1.
- 3-sulfinylpyruvic acid + H2O => H+ + pyruvate + sulfite in the cytosol. 3-sulfinylpyruvic acid hydrolysis, no gene assigned.
- 3-sulfinylpyruvic acid + H2O => H+ + pyruvate + sulfite in the mitochondria. 3-sulfinylpyruvic acid hydrolysis, no gene assigned.
- sulfite + GSSH <=> GSH + thiosulfate in the mitochondria. thiosulfate sulfurtransferase (S-sulfanylglutathione) (EC 2.8.1.1), encoded by TST. PMID 25225291, 24981631.
- GSH + H+ + H2S + ubiquinone => ubiquinol + GSSH in the mitochondria. Sulfide:glutathione,quinone oxidoreductase (EC 1.8.5.8), encoded by SQOR. PMID 25225291.
- H2O + O2 + GSSH => GSH + 2 H+ + sulfite in the mitochondria. Persulfide dioxygenase (EC 1.13.11.18), encoded by ETHE1. PMID 25225291.
- SAM + THF => 5-methyl-THF + H+ + SAH in the cytosol. histamine N-methyltransferase (SAM) (EC 2.1.1.8), encoded by HNMT.
- H2O + PAP => AMP + Pi in the cytosol. adenosine-3',5'-bisphosphate 3'-phosphohydrolase (EC 3.1.3.7), encoded by BPNT2 or BPNT1. PMID 10224133.
- H2O + PAPS => adenylyl sulfate + Pi in the cytosol. 3'-phospho-5'-adenylyl sulfate 3'-phosphohydrolase (EC 3.1.3.7), encoded by BPNT1. PMID 10224133.
- dimethylglycine + H+ + SAH => SAM + sarcosine in the cytosol. S-adenosyl-L-methionine:sarcosine N-methyltransferase (EC 1.5.8.4), encoded by SARDH or DMGDH.
- SAM => activated methyl group + SAH in the cytosol. SAM-dependent methyl transfer (activated methyl group pool), encoded by ALDH3B1 or ALDH3B2 or ALDH1A3.
- 2 cysteine + 2 Fe2+ + NADPH => 2 alanine + H+ + NADP+ + 2Fe2S iron-sulfur cluster in the mitochondria. De novo synthesis of 2Fe2S, encoded by NDUFAB1 and ISCU and FDXR and FXN and LYRM4 and NFS1 and FDX2. PMID 31918395, 31935115.
- 2 ATP + 2 H2O + NADPH + 2 2Fe2S iron-sulfur cluster => 2 ADP + 3 H+ + NADP+ + 2 Pi + 4Fe4S iron-sulfur cluster in the mitochondria. Synthesis of 4Fe4S from 2Fe2S, encoded by HSCB and HSPA9 and ISCA1 and FDXR and ISCA2 and IBA57 and GLRX5 and FDX2. PMID 31918395, 31935115.

Genes: GOT1, HNMT, BPNT2, BPNT1, SARDH, DMGDH, ALDH3B1, ALDH3B2, ALDH1A3, HSCB, HSPA9, ISCA1, FDXR, ISCA2, IBA57, GLRX5, FDX2, NDUFAB1, ISCU, FXN, LYRM4, NFS1, SQOR, ETHE1, TST